AGER: innate immunity interactions
Curated in InnateDB. Organism: Homo sapiens.

AGER interacts with PRKCZ (physical association). anti tag coimmunoprecipitation, epithelial cell, embryonic kidney cell line, PMID 21829704
AGER interacts with TLR9 (physical association). coimmunoprecipitation, epithelial cell, embryonic kidney cell line, PMID 17417641; amplified luminescent proximity homogeneous assay, PMID 17417641
AGER physically interacts with S100A12 (physical interaction). solid phase assay, PMID 19727205
AGER physically interacts with S100A9 (physical interaction). affinity technology, PMID 23667563
CIRBP interacts with AGER (physical association). surface plasmon resonance array, PMID 24097189
Complex of 3 interactors (physical association). affinity technology, PMID 23667563
Complex of 4 interactors (physical association). anti tag coimmunoprecipitation, epithelial cell, embryonic kidney cell line, PMID 21829704
Complex of 4 interactors (physical interaction). proximity enzyme linked immunosorbent assay, PMID 22386596; surface plasmon resonance array, PMID 22386596
Complex of 5 interactors (physical association). anti bait coimmunoprecipitation, epithelial cell, embryonic kidney cell line, PMID 21829704
HMGB1 physically interacts with AGER (physical interaction). solid phase assay, PMID 19727205
Phosphorylation of AGER by PRKCZ (phosphorylation reaction; PRKCZ as enzyme, AGER as enzyme target). protein kinase assay, PMID 21829704
S100A4 physically interacts with AGER (physical interaction). affinity technology, PMID 23667563